A KEGG ortholog group

Pathways
ABC transporters (map02010)

Functional classification
KEGG Orthology (KO) > Brite Hierarchies > Protein families: signaling and cellular processes > Transporters
Transporters > ABC transporters, prokaryotic type > Phosphate and amino acid transporters > Arginine/ornithine transporter

The ortholog described above: arginine/ornithine transport system substrate-binding protein
KEGG ortholog K10022
Symbol: aotJ

Genes in model organisms
Pseudomonas aeruginosa PAO1: aotJ, PA3865

Cross-references
COG: COG0834
TC: 3.A.1.3.11

References
Nishijyo T et al. Molecular characterization and regulation of an operon encoding a system for transport of arginine and ornithine and the ArgR regulatory protein in Pseudomonas aeruginosa. J Bacteriol 180:5559-66 (1998) PMID:9791103
Walshaw DL et al. Distribution of a sub-class of bacterial ABC polar amino acid transporter and identification of an N-terminal region involved in solute specificity. FEBS Lett 414:397-401 (1997) PMID:9315727
